Curated lipid reactions of one Rattus norvegicus enzyme (SwissLipids):

1. UDP-alpha-D-galactose + N-(2-hydroxy-hexanoyl)-sphing-4-enine => UDP + N-(2-hydroxy-hexanoyl)-beta-D-galactosyl-sphing-4-enine + H+ (RHEA:43401)
2. N-(2-hydroxy-hexanoyl)-sphinganine + UDP-alpha-D-galactose => H+ + UDP + N-(2-hydroxyhexanoyl)-beta-D-galactosylsphinganine (RHEA:43405)
3. Ceramide (d18:1(4E)) + UDP-alpha-D-galactose => Galactosyl ceramide (d18:1(4E)) + H+ + UDP (RHEA:13094)

The entry described above is Ugt8 (2-hydroxyacylsphingosine 1-beta-galactosyltransferase, Q09426), Rattus norvegicus.